Pathway: Carbohydrate degradation
Organism: Neurospora crassa (strain ATCC 24698 / 74-OR23-1A / CBS 708.71 / DSM 1257 / FGSC 987)

Class: Carbohydrate degradation

Member: Cytosolic neutral trehalase, gene treB, UniProt O42783, EC 3.2.1.28
  alpha,alpha-trehalose + H2O = alpha-D-glucose + beta-D-glucose [RHEA:32675]
  Cofactors: Ca(2+)
  Location: Cytoplasm
  Evidence for the pathway: curator inference
